1,4-alpha-D-glucan:orthophosphate alpha-D-glucosyltransferase
KEGG reaction R01821

Equation
Amylose + Orthophosphate <=> Amylose + D-Glucose 1-phosphate

Compounds
* Orthophosphate (C00009, H3PO4)
* D-Glucose 1-phosphate (C00103, C6H13O9P)
* Amylose (C00718, (C6H10O5)n)

Enzymes
* glycogen phosphorylase (EC 2.4.1.1)

Comment
* Same as: R06050

Cross-references
* RHEA: 41735
